OptFlux repository model Nmb_iTM560: Valine, leucine, and isoleucine metabolism
Organism: an organism that the file does not name
15 reactions and 12 genes.
The model file names no subsystems; reactions are grouped by the subsystem or pathway that their identifiers have in BiGG, VMH, KEGG or MetaCyc, so a group may be only a fragment of its pathway.

- H+ + 2 Pyruvate + 1e-07 Thiamine diphosphate -> alac_S + CO2 in the cytosol. Acetolactate synthase (EC 2.2.1.6), encoded by NMB1577 and (Blank or NMB1576).
- (R)-2,3-Dihydroxy-3-methylbutanoate + Nicotinamide adenine dinucleotide phosphate <-> alac_S + H+ + Nicotinamide adenine dinucleotide phosphate - reduced in the cytosol. Ketol-acid reductoisomerase (2,3-dihydroxy-3-methylbutanoate) (EC 1.1.1.383, 1.1.1.86), encoded by NMB1574.
- (R)-2,3-Dihydroxy-3-methylbutanoate -> 3-Methyl-2-oxobutanoate + H2O in the cytosol. Dihydroxy-acid dehydratase (2,3-dihydroxy-3-methylbutanoate) (EC 4.2.1.9), encoded by NMB1188 or NMB1150.
- 3-Methyl-2-oxobutanoate + Acetyl-CoA + H2O + 1e-07 Nicotinamide adenine dinucleotide -> 3-Carboxy-3-hydroxy-4-methylpentanoate + Coenzyme A + H+ in the cytosol. 2-isopropylmalate synthase (EC 2.3.3.13), encoded by NMB1070.
- 2-Isopropylmaleate + H2O <-> 3-Carboxy-3-hydroxy-4-methylpentanoate in the cytosol. 2-isopropylmalate hydratase (EC 4.2.1.33), encoded by NMB1034 and NMB1036.
- 3-Methyl-2-oxobutanoate + L-Glutamate -> 2-Oxoglutarate + L-Valine in the cytosol. Valine transaminase (EC 2.6.1.42, 2.6.1.6), encoded by NMB0337.
- 2-Oxoglutarate + L-Isoleucine <-> (S)-3-Methyl-2-oxopentanoate + L-Glutamate in the cytosol. Isoleucine transaminase (EC 2.6.1.42), encoded by NMB0337.
- 4-Methyl-2-oxopentanoate + L-Glutamate <-> 2-Oxoglutarate + L-Leucine in the cytosol. Leucine transaminase (irreversible) (EC 2.6.1.42, 2.6.1.6, 2.6.1.67), encoded by NMB0337.
- 3-Carboxy-2-hydroxy-4-methylpentanoate + Nicotinamide adenine dinucleotide -> 3-Carboxy-4-methyl-2-oxopentanoate + H+ + Nicotinamide adenine dinucleotide - reduced in the cytosol. 3-isopropylmalate dehydrogenase (EC 1.1.1.85), encoded by NMB1031.
- 3-Carboxy-4-methyl-2-oxopentanoate + H+ -> 4-Methyl-2-oxopentanoate + CO2 in the cytosol. 2-Oxo-4-methyl-3-carboxypentanoate decarboxylation (EC 1.1.1.85), encoded by NMB1031.
- 3-Carboxy-2-hydroxy-4-methylpentanoate <-> 2-Isopropylmaleate + H2O in the cytosol. 3-isopropylmalate dehydratase (EC 4.2.1.33), encoded by NMB1034 and NMB1036.
- L-Threonine + 1e-07 Pyridoxal 5'-phosphate -> 2-Oxobutanoate + Ammonium in the cytosol. L-threonine deaminase (EC 4.3.1.19), encoded by NMB0878.
- 2-Oxobutanoate + H+ + Pyruvate + 1e-07 Thiamine diphosphate -> (S)-2-Aceto-2-hydroxybutanoate + CO2 in the cytosol. 2-aceto-2-hydroxybutanoate synthase (EC 2.2.1.6), encoded by NMB1577 and (Blank or NMB1576).
- (S)-2-Aceto-2-hydroxybutanoate + H+ + Nicotinamide adenine dinucleotide phosphate - reduced <-> (R)-2,3-Dihydroxy-3-methylpentanoate + Nicotinamide adenine dinucleotide phosphate in the cytosol. Ketol-acid reductoisomerase (2-Acetolactate) (EC 1.1.1.86), encoded by NMB1574.
- (R)-2,3-Dihydroxy-3-methylpentanoate -> (S)-3-Methyl-2-oxopentanoate + H2O in the cytosol. Dihydroxy-acid dehydratase (2,3-dihydroxy-3-methylpentanoate) (EC 4.2.1.9), encoded by NMB1188 or NMB1150.

Genes: NMB1577, Blank, NMB1576, NMB1188, NMB1150, NMB0337, NMB1031, NMB1034, NMB1036, NMB1070, NMB1574, NMB0878